N-Glycan Biosynthesis in Caenorhabditis elegans
Subsystem of Yilmaz2016 - Genome scale metabolic model - Caenorhabditis elegans (iCEL1273) (BioModels MODEL1604210000), a genome-scale metabolic model of Caenorhabditis elegans. It holds 5 reactions and 2 genes.

reaction | equation | compartment | EC | gene rule | PMID
RCC0029: dehydrodolichol diphosphate phosphatase | Dehydrodolichol diphosphate, n=18 + H2O → Dehydrodolichol phosphate, n=18 + H+ + Phosphate | cytosol | - | unknown gene | -
RCC0030: dehydrodolichol phosphate phosphatase | Dehydrodolichol phosphate, n=18 + H2O → Dehydrodolichol, n=18 + Phosphate | cytosol | - | unknown gene | -
RCC0031: Polyprenol reductase | Dehydrodolichol, n=18 + H+ + NADPH → Dolichol + NADP+ | cytosol | - | srdf-3 | -
RC01018: Dolichol kinase | CTP + Dolichol → CDP + Dolichol phosphate + H+ | cytosol | - | dolk-1 | -
Boundary reactions, cytosol, leaves the system: Dolichol phosphate.